Ortholog: enabled
KEGG ortholog K05746
Symbol: ENAH, MENA

Pathways:
- Rap1 signaling pathway (map04015)
- Axon guidance (map04360)
- Cadherin signaling (map04519)
- Regulation of actin cytoskeleton (map04810)

Genes in model organisms:
- Homo sapiens (human): ENAH
- Mus musculus (house mouse): Enah
- Drosophila melanogaster (fruit fly): ena
- Rattus norvegicus (rat): Enah
- Danio rerio (zebrafish): enah

References:
- Boeda B et al. Tes, a specific Mena interacting partner, breaks the rules for EVH1 binding. Mol Cell 28:1071-82 (2007) PMID:18158903
